Efnb1
Organism: Mus musculus
Protein name: Ephrin-B1

Ligands in cell-cell communication lists:
1. Ephb2 (Ephrin type-B receptor 2): listed by Baccin 2020, ConnectomeDB2025, OmniPath ligrecextra; most lists have ligand and receptor the other way round; membrane ligand; curators' verdict: not expressed; PMID 22568954, 9330863, 11466320, 11983165, 8878483
2. Ephb3 (Ephrin type-B receptor 3): listed by Baccin 2020, ConnectomeDB2025, OmniPath ligrecextra; most lists have ligand and receptor the other way round; membrane ligand; curators' verdict: not expressed; PMID 22568954, 9330863
3. Ephb6 (Ephrin type-B receptor 6): listed by Baccin 2020, ConnectomeDB2025, OmniPath ligrecextra; most lists have ligand and receptor the other way round; membrane ligand; curators' verdict: not expressed; PMID 22568954
4. Epha4 (Ephrin type-A receptor 4): listed by Baccin 2020, ConnectomeDB2025; most lists have ligand and receptor the other way round; membrane ligand; curators' verdict: correct; PMID 22568954, 9330863
5. Ephb1 (Ephrin type-B receptor 1): listed by Baccin 2020, ConnectomeDB2025; most lists have ligand and receptor the other way round; inferred from the human pair; membrane ligand; curators' verdict: correct; PMID 15777695, 22568954, 9330863
6. Ephb4 (Ephrin type-B receptor 4): listed by Baccin 2020, ConnectomeDB2025; most lists have ligand and receptor the other way round; membrane ligand; curators' verdict: correct; PMID 22568954, 22660185
7. Erbb2 (Receptor tyrosine-protein kinase erbB-2): listed by Baccin 2020, OmniPath ligrecextra; most lists have ligand and receptor the other way round; membrane ligand; curators' verdict: not expressed; PMID 22279592, 33961781